FAM168B (Homo sapiens): relations recorded in PhosphoSitePlus

FAM168B has its phosphorylation controlled by CDK2 [PMID 18847512].